# (Gal)3 (GalNAc)2 (GlcNAc)3
KEGG glycan G05136

Properties
  Mass: 1520.4
  Composition: (Gal)3 (GalNAc)2 (GlcNAc)3

Cross-references
  CCSD
  GlyTouCan: G51343UJ
  JCGGDB: JCGG-STR011447

References
  Podolsky DK. Oligosaccharide structures of human colonic mucin. J Biol Chem 260:8262-71 (1985) PMID:4008490
